# P2RY4
Type: protein
Organism: Homo sapiens
Identifier: P51582
Protein name: P2Y purinoceptor 4

Curated causal relations that act on it:
- ATP(4-) (small molecule) up-regulates the activity of P2RY4 by chemical activation.
  Evidence (PMID 31160049; Homo sapiens, HEK-293A cell; Ligand-GPCR dataset): Here we systematically quantified ligand-induced interactions between 148 GPCRs and all 11 unique G alpha subunit C-termini. For each receptor, we probed chimeric G alpha subunit activation via a transforming growth factor-alpha (TGF alpha) shedding response in HEK293 cells lacking endogenous Gq/11- and G12/13- signaling.   We defined positive coupling if any member of the subfamily scored LogRAi ≥ -1 and negative coupling if all of the members scored LogRAi < -1 (Figure 3A-B). ROC analysis gives AUC = 0.78 (Figure S4A) when considering high-confidence known coupling data and suggested a threshold of LogRAi ≥ -1.0 for defining true couplings.   The score associated to this interaction has a LogRAi ≥ -1.0.